MNXR147400: L-Aspartate 2-oxoglutarate aminotransferase

Reaction: L-aspartate (MNXM1364497) + prephenate (MNXM737312) = oxaloacetate (MNXM46) + L-arogenate (MNXM696)
Mass and charge balanced.
EC numbers: 2.6.1.1 (aspartate transaminase); 2.6.1.57 (aromatic-amino-acid transaminase); 2.6.1.78 (aspartate--prephenate aminotransferase)

The same reaction in each source database:
- BiGG LASP2OA (L-Aspartate 2-oxoglutarate aminotransferase): L-Aspartate + Prephenate = Oxaloacetate + L-Arogenate
- BiGG PPHTA_h (Aspartate---prephenate aminotransferase): Oxaloacetate + L-Arogenate = L-Aspartate + Prephenate
- KEGG R01731 (L-arogenate:2-oxoglutarate aminotransferase): Oxaloacetate + L-Arogenate <=> L-Aspartate + Prephenate
- MetaCyc PREPHENATE-ASP-TRANSAMINE-RXN: L-arogenate + oxaloacetate <=> prephenate + L-aspartate
- Rhea 20445: L-arogenate + oxaloacetate = prephenate + L-aspartate
- SABIO-RK 1841: Oxaloacetate + L-Arogenate = L-Aspartate + Prephenate
- ModelSEED rxn01270 (L-arogenate:2-oxoglutarate aminotransferase; L-arogenate:oxaloacetate aminotransferase; L-aspartate:prephenate aminotransferase; PAT (ambiguous); R01731; aspartate-prephenate aminotransferase; prephenate aspartate aminotransferase; prephenate transaminase (ambiguous)): Oxaloacetate + Pretyrosine = L-Aspartate + Prephenate
- ModelSEED rxn37694 (PREPHENATE-ASP-TRANSAMINE-RXN.d; L-arogenate:2-oxoglutarate aminotransferase; L-arogenate:oxaloacetate aminotransferase; L-aspartate:prephenate aminotransferase; PAT (ambiguous); aspartate-prephenate aminotransferase; prephenate aspartate aminotransferase; prephenate transaminase (ambiguous)): Oxaloacetate + Pretyrosine = L-Aspartate + Prephenate
- VMH LARGNAT: Oxaloacetate + L-Arogenate => L-aspartate + Prephenate
